Arabidopsis thaliana: enzymatic reactions outside pathways, EC 3.2 (part 2 of 2)

Source: AraCyc

Reactions (part 2 of 2):
- pullulan + n H2O => n+1 maltotriose (EC 3.2.1.41; RXN-12302)
   enzyme: Pullulanase 1, chloroplastic, encoded by AT5G04360
- a (1,4)-α-glucan containing a (1→6)-α-D-glucan branch + H2O => 2 1,4-α-D-glucan (EC 3.2.1.68; 3.2.1.68-RXN)
   enzyme: isoamylase, encoded by AT2G39930. Note: ISA1 is an isoamylase in the model plant Arabidopsis thaliana col. ISA1 and ISA2 appear to play a role in starch biosynthesis whereas ISA3 seems to participate in starch degradation [PMID 15743447, 16495218]. isa1 mutants have an altered amylopectin structure and an increased level of an abnormal soluble polysaccharide called phytoglycogen [PMID 15849301, 15743447].
   enzyme: isoamylase, encoded by ISA3 (AT4G09020); evidence: PMID 16495218. Note: Isoamylase 3 (ISA3) is a debranching enzyme involved in starch degradation in the chloroplasts of Arabidopsis [PMID 16495218, 18815382]. In particular, this enzyme may play a role at the surface of starch granules within the chloroplasts based on the localization of GFP-tagged ISA3 to granule-like chloroplastic structures [PMID 16495218]. The phenotypes associated with isa3 mutant plants further suggest a functional role for this enzyme in starch breakdown in planta, because isa3 mutants have elevated levels of leaf starch and a reduced rate of starch degradtion. In addition, the amylopectin fraction of their starch has a high number of short branches not seen in wild type plants [PMID 16495218].
- chitin + H2O => 2 chitodextrin (EC 3.2.1.14; 3.2.1.14-RXN)
   enzyme: chitinase, encoded by AT4G19760, AT2G43620, AT5G24090, AT1G56680, AT4G19720, AT4G19800, AT4G19740, AT2G43610, AT4G19770, AT4G19820, AT4G19750, AT2G43570, AT2G43600, AT1G02360, AT4G01700, AT3G47540, AT3G12500, AT2G43590, AT4G19730, AT2G43580, AT3G54420
   enzyme: class V chitinase, encoded by ChiC (AT4G19810); evidence: PMID 21390509, 15593128. Note: ChiC encodes a Class V chitinase that is a part of glycoside hydrolase family 18 based on CAZy groupings. Although plants do not produce chitin, they produce five classes of enzymes that act to hydrolyze the β-1,4-glycosidic linkages between N-acetyl-β-D-glucosamine (GlcNAc) residues in this polymer. Chitin is a constituent of fungal cell walls and insect exoskeletons, and chitinases may play a role in plant defense [PMID 21390509]. The enzymatic activity of ChiC was tested using a truncated (aa 25-379) recombinant protein harvested from E.coli. The first 24 amino acids are predicted to be a signal peptide that would direct the protein into the secretory system in Arabidopsis thaliana col cells. Supporting this prediction, ChiC has been detected in cell wall apoplastic fluid [PMID 15593128]. ChiC also contains three putative N-linked glycosylation sites at amino acids 87, 112, and 307 [PMID 21390509]. Based on in vitro assays with model oligoGlcNAc substrates, ChiC showed predominantly exo-chitinase activity, though it had a slight endo-splitting activity, too[PMID 21390509]. The enzyme appears to have a preference for hydrolyzing the second glycosidic linkage from the non-reducing end of (GlcNAc)6 and (GlcNAc)5 substrates. However, it will also cut in the middle of (GlcNAc)6 to produce low levels of (GlcNAc)3 in vitro. ChiC appears to be expressed at low levels under normal conditions. However, RT-PCR experiments demonstrate that ChiC transcript levels are increased in response to abscisisc acid, jasmonic acid, and NaCl stress. Microarray results also suggest that transcript levels rise in response to osmotic stress, two fungal pathogens, a bacterial pathogen, and the elicitor flagellin. [PMID 21390509].
- scopolin + H2O => scopoletin + D-glucopyranose (EC 3.2.1.21; RXN-14179)
   enzyme: scopolin β-glucosidase, encoded by AT3G09260; located in endoplasmic reticulum
   enzyme: beta-glucosidase, encoded by AT1G66280, AT5G48175, AT1G66270
- a xyloglucan + H2O => XXFG xyloglucan oligosaccharide + XLFG xyloglucan oligosaccharide + XLXG xyloglucan oligosaccharide (EC 3.2.1.151; RXN-12401)
   enzyme: xyloglucan-specific endo-beta-1,4-glucanase, encoded by AT2G36870
- H2O + a purine ribonucleoside => D-ribofuranose + a purine base (EC 3.2.2.1; PURINE-NUCLEOSIDASE-RXN)
   enzyme: purine nucleosidase, encoded by AT5G18890, AT5G18870
   enzyme: purine nucleoside hydrolase, encoded by NSH3 (AT5G18860); located in extracellular space, cell wall (sensu Viridiplantae); evidence: PMID 21235647. Note: NSH3 is a extracellular purine nucleosidase that appears to catalyze the hydrolysis of inosine and adenosine [PMID 21235647, 14595688, 15769804]. Although its function has not been confirmed through in vitro assays, the inosine and adenosine hydrolase activities observed in the Arabidopsis thaliana apoplast are almost completely lost in plants lacking NSH3. The enzymatic activity observed in wild type apoplasts yielded a tenfold lower maximal catalytic activity with adenosine than with inosine. Nevertheless, NSH3 may be involved in the salvage of extracellular adenosine created through extracellular ATP signaling. Consistent with that hypothesis, NSH3 transcript levels rise in response to jasmonic acid and wounding, two stimuli that may be linked to extracellular purine metabolism [PMID 21235647].
- a chitodextrin + n H2O => n+1 N,N'-diacetylchitobiose (EC 3.2.1.200; RXN-12309)
   enzyme: exochitinase, encoded by ChiC (AT4G19810); evidence: PMID 21390509, 15593128. Note: ChiC encodes a Class V chitinase that is a part of glycoside hydrolase family 18 based on CAZy groupings. Although plants do not produce chitin, they produce five classes of enzymes that act to hydrolyze the β-1,4-glycosidic linkages between N-acetyl-β-D-glucosamine (GlcNAc) residues in this polymer. Chitin is a constituent of fungal cell walls and insect exoskeletons, and chitinases may play a role in plant defense [PMID 21390509]. The enzymatic activity of ChiC was tested using a truncated (aa 25-379) recombinant protein harvested from E.coli. The first 24 amino acids are predicted to be a signal peptide that would direct the protein into the secretory system in Arabidopsis thaliana col cells. Supporting this prediction, ChiC has been detected in cell wall apoplastic fluid [PMID 15593128]. ChiC also contains three putative N-linked glycosylation sites at amino acids 87, 112, and 307 [PMID 21390509]. Based on in vitro assays with model oligoGlcNAc substrates, ChiC showed predominantly exo-chitinase activity, though it had a slight endo-splitting activity, too[PMID 21390509]. The enzyme appears to have a preference for hydrolyzing the second glycosidic linkage from the non-reducing end of (GlcNAc)6 and (GlcNAc)5 substrates. However, it will also cut in the middle of (GlcNAc)6 to produce low levels of (GlcNAc)3 in vitro. ChiC appears to be expressed at low levels under normal conditions. However, RT-PCR experiments demonstrate that ChiC transcript levels are increased in response to abscisisc acid, jasmonic acid, and NaCl stress. Microarray results also suggest that transcript levels rise in response to osmotic stress, two fungal pathogens, a bacterial pathogen, and the elicitor flagellin. [PMID 21390509].
- Man9GlcNAc2-[protein]  (isomer 9A1,2,3B1,2,3) + 4 H2O => Man5GlcNAc2-[protein] (isomer 5A1,2) + 4 β-D-mannopyranose (EC 3.2.1.113; RXN-18911)
   enzyme: mannosyl-oligosaccharide 1,2-alpha-mannosidase, encoded by AT1G05820, AT1G30000, AT3G21160, AT1G51590
- lichenan + n H2O => n short glucan (EC 3.2.1.73; 3.2.1.73-RXN)
   enzyme: licheninase, encoded by AT5G16700, AT5G17500
- a 1,3-β-D-glucan + H2O => a 1,3-β-D-glucan + D-glucopyranose (EC 3.2.1.39; 3.2.1.39-RXN)
   enzyme: glucan endo-1,3-beta-D-glucosidase, encoded by AT2G01630, AT3G23770, AT1G30080, AT1G32860, AT5G67460, AT4G34480, AT1G77780, AT4G05430, AT2G43670, AT3G46570, AT4G29360, AT2G16230, AT3G55780, AT2G26600, AT3G04010, AT4G14080, AT5G24318, AT3G07320, AT3G57270, AT2G29735, AT1G66870, AT3G55430, AT1G66852, AT3G61810, AT1G33220, AT4G09090, AT3G15800, AT2G39640, AT4G18340, AT1G66250, AT5G18220, AT1G09460, AT5G20390, AT5G53600, AT1G79480, AT2G05790, AT1G78520, AT2G30933, AT1G77790, AT3G28250, AT2G43660, AT1G18310, AT5G42100, AT5G20560, AT5G58090, AT2G04910, AT3G24330, AT1G11820, AT4G16165, AT5G55180, AT5G58480, AT3G13560, AT4G31140, AT5G56590, AT5G35740, AT5G20330, AT5G42720, AT4G26830, AT5G15870, AT2G19440, AT5G20870, AT4G17180, AT5G64790, AT2G42930, AT2G27500, AT4G16260, AT1G64760
   enzyme: cellulase, encoded by AT3G57240
   enzyme: Probable glucan endo-1,3-beta-glucosidase BG5, encoded by AT5G20340
   enzyme: glucan 1,3-beta-glucosidase, encoded by BGL2 (AT3G57260)
- Man5GlcNAc3-[protein] + 2 H2O => Man3GlcNAc3-[protein] + 2 α-D-mannopyranose (EC 3.2.1.114; 3.2.1.114-RXN)
   enzyme: mannosyl-oligosaccharide 1,3-1,6-alpha-mannosidase, encoded by AT5G14950; located in Golgi apparatus; evidence: PMID 16460512. Note: This golgi-localized a-mannosidase II (GMII) enzyme appears to be involved in the formation of complex N-glycans in Arabidopsis. A purified recombinant enzyme is able to catalyze the removal of α1,3- and α1,6-mannosyl residues from the α1,6-mannose branch of N-glycans in vitro and there is evidence from mutants lacking this enzyme that it performs the same function in planta [PMID 16460512].
- a large-branched glucan + n H2O => n+1 long-linear α-D-glucan (EC 3.2.1.41; RXN-1824)
   enzyme: pullulanase, encoded by AT5G04360
- a β-D glucoside + H2O => a non glucosylated D-glucose acceptor + D-glucopyranose (EC 3.2.1.21; 3.2.1.21-RXN)
   enzyme: beta-glucosidase, encoded by AT2G44480, AT3G03640, AT3G47040, AT3G62740, AT5G54570, AT3G21370, AT2G32860, AT4G22100, AT1G45191, AT2G44460, AT5G04885, AT5G24550, AT3G18070, AT5G44640, AT5G20940, AT3G47000, AT5G28510, AT1G60090, AT3G47050, AT4G27830, AT3G60140, AT2G44450, AT3G47010, AT3G60120, AT5G24540, TGG4 (AT1G47600), AT1G75940, AT1G66280, AT1G26560, AT2G25630, AT3G62750, AT5G48175, AT1G02850, AT5G36890, AT4G27820, AT5G42260, AT5G16580, AT1G60260, AT2G44470, AT4G21760, AT3G60130, AT1G60270, AT1G66270
   enzyme: beta-glucosidase, encoded by AT3G09260; located in endoplasmic reticulum
   enzyme: abscisic acid glucose ester β-glucosidase, encoded by BG1 (AT1G52400); located in endoplasmic reticulum; evidence: PMID 17923167, 16990135, 19847124. Note: The BG1 glucosidase appears to play an important role in releasing free biologically active (+)-abscisate (ABA) from the inactive abscisic acid glucose ester (ABA-GE), particularly in response to dehydration stress. Consequently, mutant plants lacking BG1 have decreased levels of free ABA compared to wild type plants following a dehydration stress treatment. In addition, extracellular levels of ABA appear to be reduced in plants that lack BG1 [PMID 16990135]. Transcripts for this enzyme are up-regulated by conditions normally associated with increased ABA production, including NaCl and drought stress [PMID 16990135]. And, mutant plants lacking BG1 lose more water through transpiration, have defective stomatal closure in the dark, and are less tolerant of dehydration than comparable wild type plants [PMID 16990135]. Further analyses of the BG1 protein in vitro indicate that it does not act on zeatin glucose ester and that the glutamic acid at position 207 is important for its enzymatic activity toward ABA-GE [PMID 16990135]. In addition, BG1 homooligomerization, which happens in response to dehydration stress, appears to increase the enzymatic activity of the enzyme, and low molecular weight forms have a ~4-fold lower specific activity than high molecular weight forms. Based on the apparent molecular weight of 600 kDa of the major BG1 complex detected in dehydration-stressed plants, BG1 likely forms a homooligomer of 10 units [PMID 16990135]. The enzyme was originally shown to be glycosylated and targeted to the endoplasmic reticulum [PMID 16990135]. Later work indicated that the protein goes to a new organelle named the ER body [PMID 19847124]. Interestingly, ABA-GE is believed to accumulate in plant vacuoles and outside of the cell walls raising the question of how BG1 encounters the substrate within the cell [PMID 10948220, 16990135]. Currently, it is hypothesized that ABA-GE transporters may promote the release of this compound to the ER upon dehydration stress [PMID 16990135].
   enzyme: Myrosinase 5, encoded by TGG5 (AT1G51470)
   enzyme: cellobiose glucosidase, encoded by BGLU44 (AT3G18080)
   enzyme: beta-glucosidase, encoded by TGG1 (AT5G26000); evidence: PMID 16640593. Note: The Arabidopsis genome has a family of six myrosinase genes. Myrosinase function is only known for TGG1 and TGG2. TGG1 and TGG2 appear to be functionally redundant. Single mutation of either one of them does not show any difference from the wild type plants in glucosinolate breakdown, when induced by tissue damage. However, double mutant of TGG1 and TGG2 has undetectable myrosinase activity. The developmental decreases of glucosinolate during senescence and germination are independent of TGG1 and TGG2. The Arabidopsis TGG1 and TGG2 myrosinases are soluble proteins.
   enzyme: beta-glucosidase, encoded by AT3G06510; evidence: PMID 12743031. Note: galactolipid:galactolipid galactosyltransferase (GGGT) activity, which is not detectable under normal growth conditions, was detected in the Arabidopsis tgd1 mutant. Under certain circumstances, plants can synthesize higher galactosylated forms of galactoglycerolipids. UDP-galactose is not the galactosyl donor. The galactosyl linkages are all in beta form.
   enzyme: myrosinase, encoded by PEN2 (AT2G44490)
   enzyme: β-glucosidase, encoded by AT1G61820
   enzyme: hydrolase, hydrolyzing O-glycosyl compounds//xylan 1,4-beta-xylosidase, encoded by AT3G62710
   enzyme: beta-glucosidase 45, encoded by AT1G61810
- starch + H2O => maltose + glucose (EC 3.2.1.1; 3.2.1.1-RXN)
   enzyme: alpha-amylase, encoded by AT1G76130
   enzyme: Alpha-amylase 1, encoded by AT4G25000
   enzyme: Alpha-amylase 3, chloroplastic, encoded by AT1G69830
- an α(1,5)-L-arabinan + H2O => α-L-arabinofuranose + an α(1,5)-L-arabinan (EC 3.2.1.55; 3.2.1.55-RXN)
   enzyme: non-reducing end alpha-L-arabinofuranosidase, encoded by AT1G66110, AT5G09730, AT3G24180, AT2G03010, AT5G37920, AT5G37650, AT3G45940, AT5G26120, AT1G02640, AT5G37430, AT1G66060, AT4G16530, AT1G66000, AT5G09700, AT5G37400, AT4G09440, AT5G37460, AT5G37410, AT5G37420, AT5G37470
   enzyme: alpha-N-arabinofuranosidase, encoded by AT5G49360, ARAF1 (AT3G10740), AT3G14050
   enzyme: alpha-N-arabinofuranosidase//xylan 1,4-beta-xylosidase, encoded by AT1G68560
- a 1,4-α-D-glucan + H2O => a 1,4-α-D-glucan + D-glucopyranose (EC 3.2.1.20; MALTODEXGLUCOSID-RXN)
   enzyme: alpha-glucosidase, encoded by AT1G24320, AT5G11720, AT3G45940, AT1G67490, AT3G23640
- a long-linear α-D-glucan + n H2O => a linear malto-oligosaccharide (EC 3.2.1; RXN-1825)
   enzyme: alpha-amylase, encoded by AT4G25000, AT1G69830
- a sialyloligosaccharide + H2O => an oligosaccharide + N-acetylneuraminate (EC 3.2.1.18; 3.2.1.18-RXN)
   enzyme: exo-alpha-sialidase, encoded by AT4G22485, AT5G58210
- a pyrimidine nucleoside + H2O + H+ => a pyrimidine base + D-ribofuranose (EC 3.2.2.8; RIBOSYLPYRIMIDINE-NUCLEOSIDASE-RXN)
   enzyme: uridine nucleosidase, encoded by URH1 (AT2G36310); evidence: PMID 21235647, 19293370. Note: Uridine ribohydrolase, a critical enzyme for uridine degradation, has only been recently cloned from Arabidopsis An in vitro assay with the recombinant protein revealed that uridine is the preferred substrate CITS: [19293370]|.. xanthosine was also somewhat favored with a maximal catalytic activity only about 6-fold lower than for uridine [PMID 21235647]. Inosine was hydrolyzed at a much lower rate, and adenosine was even less effective as a substrate. NSH1/URH1 can also act on methyluridine [PMID 21235647]. Cytidine was not metabolized as a substrate [PMID 19293370]. Arabidopsis NSH1 over-expression mutants have an increased capability to degrade imported uridine. miRNA- repressed mutants had decreased ability to degrade uridine [PMID 19293370].
